Drug group: Arbekacin
KEGG drug group DG00614

[Class]
- Antibacterial
- DG01447  Aminoglycoside antibiotic

[Members]
- D07462  Arbekacin (INN)
- D01523  Arbekacin sulfate (JP18)  <JP>

[Comment]
- ATC code: J01GB12
